Histamine inhibition of ERK, JNK and NF-kB activation
The prevention of 2,4-dinitrochlorobenzene-induced inflammation in atopic dermatitis-like skin lesions in BALB/c mice by Jawoongo. Jin Mo Ku, et al. BMC Complement Altern Med. 2018;18:215. PMC6045835, Fig. 11

Pathway diagram of the mechanism of histamine inhibition of ERK, JNK and NF-kB activation. RAW264.7 cells and Splenocyte activated with a LPS agonist activated the MEK/ERK MAPK signaling and NF-kB signaling cascade to induce production of TNF. Jawoongo inhibited MEK/ERK and NF-kB activation and suppressed production of TNF

Candidate Homo sapiens genes, from OCR of the figure and alias matching: NFKB1, MAPK1, MAPK3, MAPK8, MAPK10, TLR4, TNF, IRF6, MAPK9
